Phosphatidylinositol 4-phosphate 5-kinase type-1 alpha (gene PIP5K1A, UniProt Q99755, HMDBP12104); also called PIP5K1-alpha, PtdIns(4)P-5-kinase 1 alpha, 68 kDa type I phosphatidylinositol 4-phosphate 5-kinase alpha, Phosphatidylinositol 4-phosphate 5-kinase type I alpha, PIP5KIalpha

Organism: Homo sapiens
EC: 2.7.1.68
Specific function: Catalyzes the phosphorylation of phosphatidylinositol 4-phosphate (PtdIns(4)P/PI4P) to form phosphatidylinositol 4,5-bisphosphate (PtdIns(4,5)P2/PIP2), a lipid second messenger that regulates several cellular processes such as signal transduction, vesicle trafficking, actin cytoskeleton dynamics, cell adhesion, and cell motility (PubMed:8955136, PubMed:21477596, PubMed:22942276). PtdIns(4,5)P2 can directly act as a second messenger or can be utilized as a precursor to generate other second messengers: inositol 1,4,5-trisphosphate (IP3), diacylglycerol (DAG) or phosphatidylinositol-3,4,5-trisphosphate (PtdIns(3,4,5)P3/PIP3) (PubMed:19158393, PubMed:20660631). PIP5K1A-mediated phosphorylation of PtdIns(4)P is the predominant pathway for PtdIns(4,5)P2 synthesis (By similarity). Can also use phosphatidylinositol (PtdIns) as substrate in vitro (PubMed:22942276). Together with PIP5K1C, is required for phagocytosis, both enzymes regulating different types of actin remodeling at sequential steps (By similarity). Promotes particle ingestion by activating the WAS GTPase-binding protein that induces Arp2/3 dependent actin polymerization at the nascent phagocytic cup (By similarity). Together with PIP5K1B, is required, after stimulation by G-protein coupled receptors, for the synthesis of IP3 that will induce stable platelet adhesion (By similarity). Recruited to the plasma membrane by the E-cadherin/beta-catenin complex where it provides the substrate PtdIns(4,5)P2 for the production of PtdIns(3,4,5)P3, IP3 and DAG, that will mobilize internal calcium and drive keratinocyte differentiation (PubMed:19158393). Positively regulates insulin-induced translocation of SLC2A4 to the cell membrane in adipocytes (By similarity). Together with PIP5K1C has a role during embryogenesis (By similarity). Independently of its catalytic activity, is required for membrane ruffling formation, actin organization and focal adhesion formation during directional cell migration by controlling integrin-induced translocation of the small GTPase RAC1 to the plasma membrane (PubMed:20660631). Also functions in the nucleus where it acts as an activator of TUT1 adenylyltransferase activity in nuclear speckles, thereby regulating mRNA polyadenylation of a select set of mRNAs (PubMed:18288197).
Domains: PIP5K (PF01504)

Associated metabolites:
Diacylglycerol; 1,2-Dihexadecanoyl-sn-glycero-3-phospho-(1D-myo-inositol-4-phosphate)

Pathways:
Choline metabolism in cancer (map05231); Endocytosis (map04144); Fc gamma R-mediated phagocytosis (map04666); Focal adhesion (map04510); Inositol phosphate metabolism (map00562); Phosphatidylinositol signaling system (map04070); Phospholipase D signaling pathway (map04072); Regulation of actin cytoskeleton (map04810); Yersinia infection (map05135)

Gene Ontology:
Biological process: keratinocyte differentiation; signal transduction; actin cytoskeleton reorganization; phosphatidylinositol biosynthetic process; regulation of phosphatidylinositol 3-kinase cascade; cell migration; phospholipid biosynthetic process; ruffle assembly; protein localization to plasma membrane; focal adhesion assembly; fibroblast migration; glycerophospholipid metabolic process; cell chemotaxis; activation of GTPase activity; phagocytosis
Cellular component: cytosol; plasma membrane; nucleus; nucleoplasm; nuclear speck; ruffle membrane; focal adhesion; lamellipodium
Molecular function: ATP binding; kinase binding; 1-phosphatidylinositol-4-phosphate 5-kinase activity

References:
PMID 14702039, PMID 15489334, PMID 16710414, PMID 8955136, PMID 20068231, PMID 15157668, PMID 18288197, PMID 19158393, PMID 20660631, PMID 21269460, PMID 21477596